Signaling Mechanisms in Mammalian Myoblast Fusion
Signaling Mechanisms in Mammalian Myoblast Fusion. Sajedah M. Hindi, et al. Sci Signal. ;6(272):re2-re2. PMC3724417, F2

Emphasis is placed on ligands and receptors that activate pathways, the main effectors of each pathway, and their target molecules. The interactions of integrins with their ligands, such as fibronectin (FN), causes the autophosphorylation of FAK by PKC-θ, which leads to the activation of downstream signaling that results in the increased expression of the genes encoding caveolin-3 and the β1D integrin. Neogenin-netrin signaling also causes FAK activation. Ligation of M-cadherin activates Rac1 in a Trio- and Dock1-dependent manner. Cdc42 and Rac1 are major activators of vinculin, F-actin, Vasp, and the Arp2/3 complex for the cytoskeletal remodeling that occurs before myoblast fusion. The MEK5-dependent activation of ERK5 promotes binding of the transcription factor SP1 to the promoter of the genes encoding the transcription factors Klf2 and Klf4, leading to their increased abundance. Subsequently, Klf2 and Klf4 bind to the Npnt promoter and induce the production of nephronectin during myoblast fusion. Increases in intracellular calcium concentration lead to activation of the serine-threonine protein phosphatase calcineurin, which dephosphorylates and activates the transcription factor NFATc2. Activated NFATc2 stimulates myoblast fusion through the increased production of IL-4 and myoferlin. Possible stimuli for NFATc2 activation are PGF2α and GH. In response to mechanical overload, the transcription factor SRF becomes activated, which leads to the increased abundance of IL-4 though COX2-dependent mechanisms. Low amounts of the cytokine TWEAK activate the noncanonical NF-κB pathway through activation of NIK and IKKα. IKKα-mediated phosphorylation of p100 results in its proteolytic processing to generate the p52 subunit and the subsequent nuclear accumulation of p52-RelB heterodimers. Binding of Wnt to Frizzled and LRP5/6 disrupts the binding of GSK-3β to β-catenin, thus preventing the phosphorylation and degradation of β-catenin. β-catenin then translocates to the nucleus and acts as a transcriptional coactivator for Tcf/Lef target genes. Recruitment of TGF-β to its cell-surface receptor leads to the activation of Smad4, which translocates to the nucleus and recruits other transcription factors to collectively induce the expression of target genes, such as Fgf6. The dashed arrows indicate that direct interactions have not yet been shown.

Text mining of the figure suggests these Homo sapiens genes: GHR, PTGFR, DOCK1, TRIO, GSK3B, SMAD4, NFATC2, SRF, SP1, CTNNB1, SRC, CDC42, MT-CO2, RELB, KLF2, KLF4, VASP, TEF, FGF6
Text mining of the figure suggests these Mus musculus genes: Gh, Ghr, Ptgfr, Dock1, Trio, Gsk3b, Smad4, Nfatc2, Srf, Sp1, Ctnnb1, Rac1, Src, Cdc42, mt-Co2, Relb, Klf2, Klf4, Vasp, Tef, Fgf6
